Technetium Tc99m tilmanocept (USAN)
KEGG drug D11543
Also called: Lymphoseek (TN)

Properties
- Formula: (C6H10O5)n. (C19H28N4O9STc)b. (C13H24N2O5S2)c. (C5H11NS)a

Efficacy
- Diagnostic (tumor)

Targets
- MRC1 (CD206)

Classification
- Anatomical Therapeutic Chemical (ATC) classification > V VARIOUS > V09 DIAGNOSTIC RADIOPHARMACEUTICALS > V09I TUMOUR DETECTION > V09IA Technetium (99mTc) compounds > V09IA09 Technetium (99mTc) tilmanocept
- Target-based classification of drugs > Signaling molecules and receptors > Pattern recognition receptors > C-type lectin receptors > MRC1 (CD206)
- New drug approvals in the USA [br08319.html] > New molecular entities and new therapeutic biological products
- New drug approvals in Europe [br08329.html] > European public assessment reports (EPAR) authorised medicine

Comment
- ATC code: V09IA09
- Product: D11543<US>

Cross-references
- CAS: 1262984-82-6
- PubChem: 384585519
